saikosaponin D
Mus musculus, Comparative Toxicogenomics Database, MeSH C025759

Saikosaponin D results in decreased expression of protein:
- Dcx, Fgf2, Foxg1, Map2, Nes (PMID 29129800)
- Tcf7 (PMID 31175886)

Saikosaponin D results in decreased expression of mRNA:
- Nes, Neurod1, Neurog1, Sox2 (PMID 31175886)

Saikosaponin D results in increased expression of protein:
- Apc, Axin2 (PMID 31175886)
- Cbl (PMID 32822868)

Saikosaponin D results in increased expression of mRNA:
- Bcl2, Bcl2l2, Socs3 (PMID 25265579)

Saikosaponin D affects the expression of mRNA:
- Tnf (PMID 16945185)

Interactions in context:
- SB 216763 inhibits the reaction [saikosaponin D results in increased expression of APC protein] (PMID 31175886)
- SB 216763 inhibits the reaction [saikosaponin D results in increased expression of AXIN2 protein] (PMID 31175886)
- Acetaminophen promotes the reaction [saikosaponin D results in increased expression of BCL2 mRNA] (PMID 25265579)
- [saikosaponin D co-treated with Acetaminophen] results in decreased expression of BCL2L2 mRNA (PMID 25265579)
- saikosaponin D inhibits the reaction [Acetaminophen results in increased expression of CCL2 mRNA] (PMID 25265579)
- saikosaponin D results in increased phosphorylation of and results in decreased expression of CTNNB1 protein (PMID 31175886)
- SB 216763 inhibits the reaction [saikosaponin D results in increased phosphorylation of and results in decreased expression of CTNNB1 protein] (PMID 31175886)
- saikosaponin D inhibits the reaction [Acetaminophen results in increased expression of DDIT3 mRNA] (PMID 25265579)
- saikosaponin D inhibits the reaction [Acetaminophen results in increased expression of FGA mRNA] (PMID 25265579)
- saikosaponin D inhibits the reaction [Acetaminophen results in increased expression of FGB mRNA] (PMID 25265579)
- saikosaponin D inhibits the reaction [Acetaminophen results in increased expression of FGG mRNA] (PMID 25265579)
- saikosaponin D inhibits the reaction [Acetaminophen results in increased expression of FOS mRNA] (PMID 25265579)
- saikosaponin D affects the phosphorylation of and results in increased activity of GSK3B protein (PMID 31175886)
- SB 216763 inhibits the reaction [saikosaponin D affects the phosphorylation of and results in increased activity of GSK3B protein] (PMID 31175886)
- saikosaponin D inhibits the reaction [Acetaminophen results in increased expression of ICAM1 mRNA] (PMID 25265579)
- [saikosaponin D co-treated with Acetaminophen] results in increased expression of IL10 mRNA (PMID 25265579)
- saikosaponin D inhibits the reaction [Ovalbumin results in increased expression of IL13 protein] (PMID 31669322)
- saikosaponin D inhibits the reaction [Ovalbumin results in increased expression of IL17A protein] (PMID 31669322)
- saikosaponin D inhibits the reaction [Ovalbumin results in increased expression of IL4 protein] (PMID 31669322)
- saikosaponin D inhibits the reaction [Ovalbumin results in increased expression of IL5 protein] (PMID 31669322)
- saikosaponin D inhibits the reaction [Acetaminophen results in increased expression of IL6 mRNA] (PMID 25265579)
- saikosaponin D inhibits the reaction [Ovalbumin results in increased expression of IL6 protein] (PMID 31669322)
- saikosaponin D inhibits the reaction [Acetaminophen results in increased expression of JUN mRNA] (PMID 25265579)
- saikosaponin D results in increased phosphorylation of and results in increased activity of MAPK1 protein (PMID 32822868)
- saikosaponin D results in increased phosphorylation of and results in increased activity of MAPK3 protein (PMID 32822868)
- saikosaponin D affects the reaction [Picryl Chloride results in increased secretion of MMP2 protein] (PMID 16945185)
- SB 216763 inhibits the reaction [saikosaponin D results in decreased expression of NES mRNA] (PMID 31175886)
- SB 216763 inhibits the reaction [saikosaponin D results in decreased expression of NEUROD1 mRNA] (PMID 31175886)
- SB 216763 inhibits the reaction [saikosaponin D results in decreased expression of NEUROG1 mRNA] (PMID 31175886)
- saikosaponin D inhibits the reaction [Acetaminophen results in increased phosphorylation of RELA protein] (PMID 25265579)
- saikosaponin D inhibits the reaction [Ovalbumin results in increased expression of and results in increased phosphorylation of RELA protein] (PMID 31669322)
- saikosaponin D inhibits the reaction [Ovalbumin results in increased expression of RORC protein] (PMID 31669322)
- saikosaponin D inhibits the reaction [Acetaminophen results in increased expression of SOCS3 mRNA] (PMID 25265579)
- SB 216763 inhibits the reaction [saikosaponin D results in decreased expression of SOX2 mRNA] (PMID 31175886)
- saikosaponin D inhibits the reaction [Acetaminophen results in increased phosphorylation of STAT3 protein] (PMID 25265579)
- saikosaponin D inhibits the reaction [Ovalbumin results in increased expression of and results in increased phosphorylation of STAT3 protein] (PMID 31669322)
- SB 216763 inhibits the reaction [saikosaponin D results in decreased expression of TCF7 protein] (PMID 31175886)
- saikosaponin D inhibits the reaction [Ovalbumin results in increased expression of TNF protein] (PMID 31669322)

Effects on cell and tissue processes:
- saikosaponin D results in decreased activation of protein kinase B activity, in Dentate Gyrus (PMID 29129800)
- saikosaponin D inhibits the reaction [Ovalbumin results in increased cell migration], in Nose (PMID 31669322)
- saikosaponin D inhibits the reaction [[Ovalbumin results in increased cell migration] which results in increased eosinophil migration], in Nose (PMID 31669322)
- saikosaponin D results in decreased commitment of multipotent stem cells to neuronal lineage in forebrain, in Dentate Gyrus, Neural Stem Cells (PMID 31175886)
- SB 216763 inhibits the reaction [saikosaponin D results in decreased commitment of multipotent stem cells to neuronal lineage in forebrain], in Dentate Gyrus, Neural Stem Cells (PMID 31175886)
- saikosaponin D results in increased export across plasma membrane, in Neocortex, Neurons, Cells, Cultured (PMID 30458186)
- [saikosaponin D results in increased export across plasma membrane] which results in increased secretion of fluorexon, in Neocortex, Neurons, Cells, Cultured (PMID 30458186)
- saikosaponin D inhibits the reaction [Ovalbumin results in increased IgE immunoglobulin complex, circulating], in Serum (PMID 31669322)
- saikosaponin D inhibits the reaction [Ovalbumin results in increased IgG immunoglobulin complex, circulating], in Serum (PMID 31669322)
- saikosaponin D inhibits the reaction [Ovalbumin results in increased inflammatory response], in Nose (PMID 31669322)
- saikosaponin D results in increased negative regulation of cell population proliferation, in Neural Stem Cells, Cells, Cultured (PMID 31175886)
- saikosaponin D results in increased negative regulation of cell population proliferation, in Dentate Gyrus (PMID 31175886)
- SB 216763 inhibits the reaction [saikosaponin D results in increased negative regulation of cell population proliferation], in Neural Stem Cells, Cells, Cultured (PMID 31175886)
- SB 216763 inhibits the reaction [saikosaponin D results in increased negative regulation of cell population proliferation], in Dentate Gyrus (PMID 31175886)
- saikosaponin D results in increased negative regulation of mitotic cell cycle, in Neural Stem Cells, Cells, Cultured (PMID 31175886)
- SB 216763 inhibits the reaction [saikosaponin D results in increased negative regulation of mitotic cell cycle], in Neural Stem Cells, Cells, Cultured (PMID 31175886)
- saikosaponin D results in increased negative regulation of neuroblast proliferation, in Dentate Gyrus (PMID 29129800)
- saikosaponin D results in increased negative regulation of neuron differentiation, in Dentate Gyrus (PMID 29129800)
- saikosaponin D results in increased negative regulation of neuron maturation, in Dentate Gyrus, Neurons (PMID 31175886)
- SB 216763 inhibits the reaction [saikosaponin D results in increased negative regulation of neuron maturation], in Dentate Gyrus, Neurons (PMID 31175886)
- saikosaponin D results in decreased neuronal stem cell population maintenance, in Dentate Gyrus, Adult Stem Cells (PMID 31175886)
- SB 216763 inhibits the reaction [saikosaponin D results in decreased neuronal stem cell population maintenance], in Dentate Gyrus, Adult Stem Cells (PMID 31175886)
- saikosaponin D results in increased positive regulation of calcium ion import across plasma membrane, in Neocortex, Neurons, Cells, Cultured (PMID 30458186)
- saikosaponin D results in increased positive regulation of cytosolic calcium ion concentration, in Neocortex, Neurons, Cells, Cultured (PMID 30458186)
- saikosaponin D results in increased positive regulation of membrane permeability, in Neocortex, Neurons, Cells, Cultured (PMID 30458186)
- saikosaponin D results in increased positive regulation of neuron apoptotic process, in Neocortex, Neurons, Cells, Cultured (PMID 30458186)
- saikosaponin D results in increased positive regulation of neutrophil differentiation, in Neutrophils (PMID 32822868)
- saikosaponin D results in increased positive regulation of neutrophil mediated killing of gram-positive bacterium, in Neutrophils (PMID 32822868)
